p38 Mapk signaling pathway
Rattus norvegicus pathway, WikiPathways WP294
This pathway was inferred from Homo sapiens pathway WP400 (r95117)] with a 100.0% conversion rate.
Classified as: p38 MAPK signaling pathway

p38 MAPKs are members of the MAPK family that are activated by a variety of environmental stresses and inflammatory cytokines. Stress signals are delivered to this cascade by members of small GTPases of the Rho family (Rac, Rho, Cdc42). As with other MAPK cascades, the membrane-proximal component is a MAPKKK, typically a MEKK or a mixed lineage kinase (MLK). The MAPKKK phosphorylates and activated MKK3/5, the p38 MAPK kinase. MKK3/6 can also be activated directly by ASK1, which is stimulated by apoptotic stimuli. P38 MAK is involved in regulation of Hsp27 and MAPKAP-2 and several transcription factors including ATF2, STAT1, THE Max/Myc complex, MEF-2, ELK-1 and indirectly CREB via activation of MSK1.

How the pathway is wired (the order is not curated; it follows the arrows of the diagram):
1. Tgfb2 -- Tgfbr1
2. Tgfbr1 leads to LOC100910771 (Map3k7)
3. LOC100910771 (Map3k7) leads to Map2k6
4. Map2k6 leads to Mapk14
5. Mapk14 leads to Pla2g4a
6. Mapk14 leads to Mknk1
7. Mapk14 leads to Mapkapk5
8. Mapk14 leads to Mapk14 (Translocate)
9. Mknk1 leads to Translation
10. Mapkapk5 leads to Hspb1
11. Mapk14 leads to Mapkapk2
12. Mapk14 leads to Rps6ka5
13. Mapk14 leads to Elk1
14. Mapk14 leads to Mef2d
15. Mapk14 leads to (Max, Myc)
16. Mapk14 leads to Stat1 (Stat4)
17. Mapk14 leads to Atf2
18. Mapk14 leads to Ddit3
19. Mapkapk2 leads to Mapkapk2 (Translocate)
20. Mapkapk2 leads to Creb1
21. Mapkapk2 leads to Hspb1
22. Rps6ka5 leads to Creb1
23. Rps6ka5 leads to LOC100911295
24. Stress: Osmotic shock g-radiation, Anisomycin leads to Cdc42
25. Stress: Osmotic shock g-radiation, Anisomycin leads to Rac1
26. Cdc42 leads to Map3k9
27. Map3k9 leads to Map2k4
28. Map3k9 leads to Map2k6
29. Map2k4 leads to Mapk14
30. Rac1 leads to Map3k9
31. Rac1 leads to LOC100912399 (Map3k1)
32. LOC100912399 (Map3k1) leads to Map2k4
33. (Traf2, Ripk1, Daxx, Tradd) -- FASL, Inflammatory Cytokines, UV, etc.
34. (Traf2, Ripk1, Daxx, Tradd) leads to Map3k5
35. Map3k5 leads to [Apoptosis]
36. Map3k5 leads to Map2k6
37. (Grb2, Shc1, Rasgrf1) -- Hras
38. Hras leads to Rac1
39. Rasgrf1 -- Growth Factors, UV Trophic Factors, etc.
40. Transcription factors -> DNA transcription (transcription/translation)
41. DNA transcription leads to Cytokines Production, Apoptosis, etc.

Members (34): Mapkapk2, Grb2, Traf2, Mapkapk5, Hspb1, Shc1, Map2k6, Map3k9, Rac1, Tgfbr1, Mef2d, Atf2, Stat4, Creb1, Map3k5, Mknk1, Map3k7, Ripk1, Rps6ka5, Mapk14, Elk1, Max, Hras, Cdc42, LOC100911295, Pla2g4a, Map2k4, Ddit3, Rasgrf1, Tgfb2, Daxx, Map3k1, Myc, Tradd

Linked pathways: Apoptosis
Notes on components:
- Ripk1: receptor (TNFRSF)-interacting serine-threonine kinase 1
- Rasgrf1: PDZ domain containing guanine nucleotide exchange
References:
- Herlaar E et al. (1999) p38 MAPK signalling cascades in inflammatory disease. Mol Med Today. PMID 10498912
- Ichijo H (1999) From receptors to stress-activated MAP kinases. Oncogene. PMID 10557099
- Kyriakis JM (1999) Making the connection: coupling of stress-activated ERK/MAPK (extracellular-signal-regulated kinase/mitogen-activated protein kinase) core signalling modules to extracellular stimuli and biological responses. Biochem Soc Symp. PMID 10207619
- Lewis TS et al. (2000) Identification of novel MAP kinase pathway signaling targets by functional proteomics and mass spectrometry. Mol Cell. PMID 11163208
- Li S et al. (1999) Cell-type-specific activation of p38 protein kinase cascades by the novel tumor promoter palytoxin. Toxicol Appl Pharmacol. PMID 10527909
- Roberson MS et al. (1999) Activation of the p38 mitogen-activated protein kinase pathway by gonadotropin-releasing hormone. Endocrinology. PMID 10067858
- Tibbles LA et al. (1999) The stress-activated protein kinase pathways. Cell Mol Life Sci. PMID 10487205
- Wysk M et al. (1999) Requirement of mitogen-activated protein kinase kinase 3 (MKK3) for tumor necrosis factor-induced cytokine expression. Proc Natl Acad Sci U S A. PMID 10097111